CBSS-265072.7.peg.546

Functional roles, each with the reactions it catalyses.

Methylamine dehydrogenase heavy chain precursor (EC 1.4.99.3)
  H2O + Methanamine <=> NH3 + Formaldehyde + 2 H+ (rxn00431)
Methylamine dehydrogenase light chain precursor (EC 1.4.99.3)
  H2O + Methanamine <=> NH3 + Formaldehyde + 2 H+ (rxn00431)

Class: Clustering-based subsystems > Methylamine utilization